CBY3 (Homo sapiens): relations recorded in Comparative Toxicogenomics Database

CBY3 is affected by S-(1,2-dichlorovinyl)-L-cysteine [PMID 35811015]; acrylamide [PMID 32763439]; benzo[a]pyrene [PMID 27901495, 30157460]; lipopolysaccharide [PMID 35811015]; valproic acid [PMID 29154799].